Automatic matches of the figure's words to Homo sapiens gene names (unchecked): APC, ZAP70, MTOR

Caption: Overview of PD-1/PD-Ls signaling pathway. Upon binding to its ligands PD-Ls, PD-1 delivers co-inhibitory signals, negatively regulating T-cell function to maintain immune balance. In the cases of tumor, overexpressed PD-Ls activate PD-1 signaling, leading to exhaustion of effector T cell after interaction of PD-1 and PD-Ls. AKT: v-akt murine thymoma viral oncogene homolog; APC: antigen presenting cell; CD: cluster of differentiation; ERK: extracellular signal-regulated kinase; FOXO-1: forkhead box 1; MHCII: major histocompatibility complex, class II; mTOR: mechanistic target of rapamycin; NFAT: nuclear factor of activated T cells; NF-κB: nuclear factor-kappa B; PD-1: programmed death-1; PD-L: programmed death-ligand; PI3K: phosphoinositide-3-kinase; PKC: protein kinase C; SHP-2: Src homology region 2 domain-containing phosphatase-2; TCR: T-cell receptor; ZAP70: zeta chain of T cell receptor associated protein kinase 70.
Paper: Critically dysregulated signaling pathways and clinical utility of the pathway biomarkers in lymphoid malignancies. Rui-Fang Sun, et al. Chronic Dis Transl Med. 2018 Mar;4(1):29-44. PMC5938286, F2
Pathway figure: PD-1/PD-Ls signaling pathway
